Pathway figure: Schematic presentation of the regulation of metabolic signaling and lysosomal movement by the lysosome-associated Ragulator complex that consists of five LAMTOR subunits (LT1–5)
Paper: Ragulator—a multifaceted regulator of lysosomal signaling and trafficking. Alexandria Colaço, et al. J Cell Biol. 2017 Dec 4;216(12):3895-3898. PMC5716293, F1
Automatic matches of the figure's words to Homo sapiens gene names (unchecked): STK11, PRKAG3, PRKAG2, MAPK3, MAP2K1, MAPK14, PRKAA1, MAP2K2, PRKAA2, PRKAB1, MTOR, RPTOR, MAPK10, MAPK1, MAPK12, AXIN2, ENG, PRKAG1, MAPK8, PRKAB2, MAPK13, AXIN1, RRAGA, SLC38A9, MAPK9, ARL5B, MAPK11

Caption: Schematic presentation of the regulation of metabolic signaling and lysosomal movement by the lysosome-associated Ragulator complex that consists of five LAMTOR subunits (LT1–5). (Top) In the absence of nutrients and growth factors, Ragulator activates the catabolic liver kinase B1 (LKB1)–AMPK signaling pathway via Axin scaffold protein and retains lysosomes in the perinuclear area by binding to the Lyspersin subunit of BORC, thereby inhibiting the Arl8/SKIP-mediated association of BORC and kinesin motors. (Bottom) In the presence of nutrients and growth factors, Axin and BORC dissociate from the Ragulator, which leads to the inactivation of AMPK and activation of BORC/Arl8/SKIP/Kinesin-mediated antegrade movement of lysosomes away from the microtubule organizing center (MTOC). Subsequently, Ragulator is more efficient in promoting Rag GTPase-dependent mTORC1 activation and Mek1-dependent Erk1 activation. In nutrient-rich conditions, mTORC1 is further stimulated by amino acid sensed by the V-H+-ATPase and SLC38A9.
